RB Family (retinoblastoma pocket proteins)
Signalling relations curated in SPIKE. Organism: Homo sapiens.

- Family with members: RBL1, RBL2, RB1